Equation: (S)-2-hydroxypropyl-coenzyme M + NAD(+) = 2-oxopropyl-coenzyme M + NADH + H(+)
Left side:
- (S)-2-hydroxypropyl-coenzyme M [(S)-2-hydroxypropyl-CoM(1−)]: CHEBI:58430; formula C5H11O4S2, charge -1; SMILES C[C@H](O)CSCCS(=O)(=O)[O-]
- NAD(+) [NAD(1−)]: CHEBI:57540; formula C21H26N7O14P2, charge -1; SMILES NC(=O)c1ccc[n+]([C@@H]2O[C@H](COP(=O)([O-])OP(=O)([O-])OC[C@H]3O[C@@H](n4cnc5c(N)ncnc54)[C@H](O)[C@@H]3O)[C@@H](O)[C@H]2O)c1
Right side:
- 2-oxopropyl-coenzyme M [2-oxopropyl-CoM(1−)]: CHEBI:57552; formula C5H9O4S2, charge -1; SMILES CC(=O)CSCCS(=O)(=O)[O-]
- NADH [NADH(2−)]: CHEBI:57945; formula C21H27N7O14P2, charge -2; SMILES NC(=O)C1=CN([C@@H]2O[C@H](COP(=O)([O-])OP(=O)([O-])OC[C@H]3O[C@@H](n4cnc5c(N)ncnc54)[C@H](O)[C@@H]3O)[C@@H](O)[C@H]2O)C=CC1
- H(+) [hydron]: CHEBI:15378; formula H, charge 1; SMILES [H+]
Reaction SMILES (left to right): C[C@H](O)CSCCS(=O)(=O)[O-].NC(=O)C1=CC=C[N+]([C@@H]2O[C@H](COP(=O)([O-])OP(=O)([O-])OC[C@H]3O[C@@H](N4C=NC5=C4N=CN=C5N)[C@H](O)[C@@H]3O)[C@@H](O)[C@H]2O)=C1>>CC(=O)CSCCS(=O)(=O)[O-].NC(=O)C1=CN([C@@H]2O[C@H](COP(=O)([O-])OP(=O)([O-])OC[C@H]3O[C@@H](N4C=NC5=C4N=CN=C5N)[C@H](O)[C@@H]3O)[C@@H](O)[C@H]2O)C=CC1.[H+]
Status: approved, chemically balanced.

Enzymes curated in Swiss-Prot (2 proteins, 1 organisms):
- Xanthobacter versatilis: xecE3 (A7IQH5; physiological direction left-to-right; experimental; PMID:20302306); xecE1 (Q56841; physiological direction left-to-right; experimental; PMID:10411892, PMID:20302306)

Literature: PMID:12524213, PMID:10411892

Enzyme classification: EC 1.1.1.269, 2-(S)-hydroxypropyl-CoM dehydrogenase
Gene Ontology function: GO:0050575 2-(S)-hydroxypropyl-CoM dehydrogenase activity
Cross-references: MetaCyc 1.1.1.269-RXN; KEGG R05690
Rhea entry RHEA:21052.
